Relations of Homo sapiens KCNQ5 in HumanCyc, through Pathway Commons
Pathway Commons derived these pairs by rule from the database's reactions. Any PMIDs belong to those reactions, and may not test the pair.

KCNQ5 catalyses a step that follows the step catalysed by SLC24A1.
KCNQ5 catalyses a step that precedes the step catalysed by SLC24A1.
KCNQ5 controls transport of the chemical potassium(1+) [PMID 9023774, 9230439, 9452476, 9831708, 10025409, 10219239 and 51 more].